Glycogen degradation in Shigella flexneri

Class: Glycan degradation

Member: Glycogen debranching enzyme, gene glgX (SF3454), UniProt Q83J89, EC 3.2.1.196
  Hydrolysis of (1->6)-alpha-D-glucosidic linkages to branches with degrees of polymerization of three or four glucose residues in limit dextrin.
  Evidence for the pathway: by sequence model
